Organism: Bacillus velezensis (strain DSM 23117 / BGSC 10A6 / LMG 26770 / FZB42) (Bacillus amyloliquefaciens subsp. plantarum)

Member: Phosphomethylpyrimidine synthase, gene thiC (RBAM_009060), UniProt A7Z2P5, EC 4.1.99.17
  5-amino-1-(5-phospho-beta-D-ribosyl)imidazole + S-adenosyl-L-methionine = 4-amino-2-methyl-5-(phosphooxymethyl)pyrimidine + CO + 5'-deoxyadenosine + formate + L-methionine + 3 H(+) [RHEA:24840]
  Cofactors: [4Fe-4S] cluster
  Function: Catalyzes the synthesis of the hydroxymethylpyrimidine phosphate (HMP-P) moiety of thiamine from aminoimidazole ribotide (AIR) in a radical S-adenosyl-L-methionine (SAM)-dependent reaction.
  Evidence for the pathway: by sequence model
Member: Thiazole synthase, gene thiG (RBAM_011700), UniProt A7Z3F8, EC 2.8.1.10
  [ThiS sulfur-carrier protein]-C-terminal-Gly-aminoethanethioate + 2-iminoacetate + 1-deoxy-D-xylulose 5-phosphate = [ThiS sulfur-carrier protein]-C-terminal Gly-Gly + 2-[(2R,5Z)-2-carboxy-4-methylthiazol-5(2H)-ylidene]ethyl phosphate + 2 H2O + H(+) [RHEA:26297]
  Location: Cytoplasm
  Evidence for the pathway: by sequence model
Member: Probable tRNA sulfurtransferase, gene thiI (RBAM_026510), UniProt A7Z7N3, EC 2.8.1.4
  [ThiI sulfur-carrier protein]-S-sulfanyl-L-cysteine + a uridine in tRNA + 2 reduced [2Fe-2S]-[ferredoxin] + ATP + H(+) = [ThiI sulfur-carrier protein]-L-cysteine + a 4-thiouridine in tRNA + 2 oxidized [2Fe-2S]-[ferredoxin] + AMP + diphosphate [RHEA:24176]
  [ThiS sulfur-carrier protein]-C-terminal Gly-Gly-AMP + S-sulfanyl-L-cysteinyl-[cysteine desulfurase] + AH2 = [ThiS sulfur-carrier protein]-C-terminal-Gly-aminoethanethioate + L-cysteinyl-[cysteine desulfurase] + A + AMP + 2 H(+) [RHEA:43340]
  Location: Cytoplasm
  Evidence for the pathway: by sequence model

Sub-pathway: 4-methyl-5-(2-phosphoethyl)-thiazole from 5-(2-hydroxyethyl)-4-methylthiazole
Step 1 of 1: Hydroxyethylthiazole kinase, gene thiM (RBAM_035560), UniProt A7ZA59, EC 2.7.1.50
  5-(2-hydroxyethyl)-4-methylthiazole + ATP = 4-methyl-5-(2-phosphooxyethyl)-thiazole + ADP + H(+) [RHEA:24212]
  Cofactors: Mg(2+)
  Function: Catalyzes the phosphorylation of the hydroxyl group of 4-methyl-5-beta-hydroxyethylthiazole (THZ).
  Evidence for the pathway: by sequence model

Sub-pathway: thiamine phosphate from 4-amino-2-methyl-5-diphosphomethylpyrimidine and 4-methyl-5-(2-phosphoethyl)-thiazole
Step 1 of 1: Thiamine-phosphate synthase, gene thiE (RBAM_035550), UniProt A7ZA58, EC 2.5.1.3
  2-[(2R,5Z)-2-carboxy-4-methylthiazol-5(2H)-ylidene]ethyl phosphate + 4-amino-2-methyl-5-(diphosphooxymethyl)pyrimidine + 2 H(+) = thiamine phosphate + CO2 + diphosphate [RHEA:47844]
  2-(2-carboxy-4-methylthiazol-5-yl)ethyl phosphate + 4-amino-2-methyl-5-(diphosphooxymethyl)pyrimidine + 2 H(+) = thiamine phosphate + CO2 + diphosphate [RHEA:47848]
  4-methyl-5-(2-phosphooxyethyl)-thiazole + 4-amino-2-methyl-5-(diphosphooxymethyl)pyrimidine + H(+) = thiamine phosphate + diphosphate [RHEA:22328]
  Cofactors: Mg(2+)
  Function: Condenses 4-methyl-5-(beta-hydroxyethyl)thiazole monophosphate (THZ-P) and 2-methyl-4-amino-5-hydroxymethyl pyrimidine pyrophosphate (HMP-PP) to form thiamine monophosphate (TMP).
  Evidence for the pathway: by sequence model

Pathway: thiamine diphosphate biosynthesis (cofactor biosynthesis) in Bacillus velezensis (strain DSM 23117 / BGSC 10A6 / LMG 26770 / FZB42) (Bacillus amyloliquefaciens subsp. plantarum).
